Causal activity model. Organism: Homo sapiens.

1. molecular condensate scaffold activity, enabled by SPATA18 [direct assay: PMID 38322995]
   occurs in: mitochondrial matrix [PMID 22532927]
   part of: positive regulation of cardiolipin metabolic process [PMID 38322995]
   directly positively regulates (+) step 5 (CRLS1 cardiolipin synthase (CMP-forming) activity) [direct assay: PMID 38322995]; step 4 (PTPMT1 phosphatidylglycerophosphatase activity) [direct assay: PMID 38322995]; step 3 (PGS1 CDP-diacylglycerol-glycerol-3-phosphate 3-phosphatidyltransferase activity) [direct assay: PMID 38322995]; step 2 (TAMM41 phosphatidate cytidylyltransferase activity) [direct assay: PMID 38322995]; step 6 (PLA2G6 A2-type glycerophospholipase activity) [direct assay: PMID 38322995]; step 7 (TAFAZZIN acyltransferase activity, transferring groups other than amino-acyl groups) [direct assay: PMID 38322995]
2. phosphatidate cytidylyltransferase activity, enabled by TAMM41 [sequence similarity: GO_REF:0000024]
   occurs in: mitochondrial matrix [GO_REF:0000024]
   output: CDP-diacylglycerol [GO_REF:0000051]
   part of: CDP-diacylglycerol biosynthetic process [GO_REF:0000024]
   provides input for step 3 (PGS1 CDP-diacylglycerol-glycerol-3-phosphate 3-phosphatidyltransferase activity)
3. CDP-diacylglycerol-glycerol-3-phosphate 3-phosphatidyltransferase activity, enabled by PGS1 [biological aspect of ancestor: GO_REF:0000033]
   input: CDP-diacylglycerol [GO_REF:0000051]
   occurs in: mitochondrial matrix [PMID 11171073]
   part of: cardiolipin biosynthetic process [GO_REF:0000033]
   provides input for step 4 (PTPMT1 phosphatidylglycerophosphatase activity)
4. phosphatidylglycerophosphatase activity, enabled by PTPMT1 [sequence similarity: GO_REF:0000024]
   occurs in: mitochondrion [PMID 38322995]
   part of: cardiolipin biosynthetic process [GO_REF:0000024]
   provides input for step 5 (CRLS1 cardiolipin synthase (CMP-forming) activity)
5. cardiolipin synthase (CMP-forming) activity, enabled by CRLS1 [direct assay: PMID 16678169]
   occurs in: mitochondrial membrane [GO_REF:0000024]
   part of: cardiolipin biosynthetic process [PMID 16678169]
   provides input for step 6 (PLA2G6 A2-type glycerophospholipase activity)
6. A2-type glycerophospholipase activity, enabled by PLA2G6 [direct assay: PMID 23533611]
   occurs in: mitochondrion [PMID 38322995]
   part of: cardiolipin acyl-chain remodeling [PMID 23533611]
   provides input for step 7 (TAFAZZIN acyltransferase activity, transferring groups other than amino-acyl groups) [author statement without traceable support: PMID 31604922]
7. acyltransferase activity, transferring groups other than amino-acyl groups, enabled by TAFAZZIN
   occurs in: mitochondrion [PMID 38322995]
   part of: cardiolipin acyl-chain remodeling [PMID 38322995]
   provides input for step 8 (HADHA long-chain fatty acyl-CoA hydrolase activity) [mutant phenotype: PMID 31604922]
8. long-chain fatty acyl-CoA hydrolase activity, enabled by HADHA [direct assay: PMID 22586271]
   occurs in: mitochondrial inner membrane [PMID 29915090]
   output: tetralinoleoyl cardiolipin (located in mitochondrial inner membrane) [PMID 22586271]
   part of: cardiolipin acyl-chain remodeling [PMID 23152787]

Gene products: CRLS1, HADHA, PGS1, PLA2G6, PTPMT1, SPATA18, TAFAZZIN, TAMM41

Model: Cardiolipin metabolic process (GO:0032048) (Human)